MNXR161025: Phospholipase A2 (18:0/14:0) (phosphatidylethanolamine)

Reaction: Phosphatidylethanolamine(18:0/14:0) + H2O = tetradecanoate + 1-octadecanoyl-sn-glycero-3-phosphoethanolamine
Not balanced or not checked.
Compounds:
- Phosphatidylethanolamine(18:0/14:0) (MNXM1093866; biggM:pe180140)
- H2O (WATER; mnx:WATER), H2O, charge 0, SMILES [H]O[H]
- tetradecanoate (MNXM314; chebi:30807), C14H27O2, charge -1, SMILES CCCCCCCCCCCCCC(=O)[O-]
- 1-octadecanoyl-sn-glycero-3-phosphoethanolamine (MNXM722840; chebi:75036), C23H48NO7P, charge 0, SMILES CCCCCCCCCCCCCCCCCC(=O)OC[C@@H](O)COP(=O)([O-])OCC[NH3+]

The same reaction in each source database:
- BiGG PLA2PE_STC_MYRS_c (Phospholipase A2 (18:0/14:0) (phosphatidylethanolamine)): H+ + Tetradecanoate (n-C14:0) + 1-Acyl-sn-glycero-3-phosphoethanolamine (n-C18:0) = H2O H2O + Phosphatidylethanolamine(18:0/14:0)
